NAGS (Homo sapiens): relations recorded in Recon X
Pathway Commons derived these pairs by rule from the database's reactions. Any PMIDs belong to those reactions, and may not test the pair.

NAGS catalyses a step that follows the step catalysed by ABAT [PMID 7126172, 7721088, 7851425, 10407778, 11238307, 12459178 and 2 more]; ACAA2 [PMID 7126172, 7649996, 7775433, 7923814, 8898873, 9469587 and 13 more]; ACADM [PMID 2565344, 3035565, 7126172, 8898873, 9819701, 12459178 and 3 more]; ACADS [PMID 2565344, 3035565, 7126172, 8898873, 12459178, 12594532 and 2 more]; ACADVL [PMID 7126172, 8898873, 12459178, 12594532, 20195903, 20490924]; ACAT1 [PMID 676035, 3709573, 5725512, 7126172, 8898873, 12459178 and 3 more]; ACO1 [PMID 8087205, 12459178]; ACO2 [PMID 8087205, 12459178]; ACOT2 [PMID 7126172, 8898873, 9153233, 10092594, 10578051, 10817395 and 8 more]; ACOT7 [PMID 7126172, 8898873, 9153233, 10092594, 10578051, 10817395 and 8 more]; ACSL1 [PMID 7126172, 8898873, 9784915, 10479480, 10675551, 11707336 and 2 more]; ACSL3 [PMID 7126172, 8898873, 9784915, 10479480, 10675551, 11707336 and 2 more]; ACSL4 [PMID 7126172, 8898873, 9784915, 10479480, 10675551, 11707336 and 2 more]; ACSL5 [PMID 7126172, 8898873, 9784915, 10479480, 10675551, 11707336 and 2 more]; ACSS1 [PMID 1286669, 2211729, 4326157, 7126172, 8898873, 11150295 and 5 more]; ACSS2 [PMID 1286669, 2211729, 7126172, 10843999, 12459178]; ADH1A [PMID 7126172, 8898873, 12459178, 12594532]; ADH1B [PMID 7126172, 8898873, 12459178, 12594532]; ADH1C [PMID 7126172, 8898873, 12459178, 12594532]; ADH4 [PMID 7126172, 8898873, 12459178, 12594532]; ADH5 [PMID 7126172, 8898873, 12459178, 12594532]; ADH6 [PMID 7126172, 8898873, 12459178, 12594532]; ADH7 [PMID 7126172, 8898873, 12459178, 12594532]; ALAS1 [PMID 2263504, 7126172, 8898873, 12459178, 12594532]; ALAS2 [PMID 2263504, 7126172, 8898873, 12459178, 12594532].
NAGS catalyses a step that follows the step catalysed by ALDH4A1 [PMID 454616, 2088925, 3944130, 7126172, 8621661, 9700195 and 5 more]; ALDH6A1 [PMID 1527093, 6418146, 7126172, 8898873, 10947204, 12459178 and 1 more]; BCAT2 [PMID 6933702, 7126172, 9165094, 11170829, 11264579, 12269802 and 2 more]; BCKDHB [PMID 2699399, 7126172, 8898873, 9665099, 12459178, 12594532]; CPT2 [PMID 7126172, 8898873, 12459178, 12594532]; CRAT [PMID 3759988, 7126172, 8898873, 11257506, 12459178, 12594532]; CS [PMID 7126172, 8898873, 9933076, 12459178, 12594532, 16006620]; CTPS1 [PMID 1296212, 3003500, 4762917, 4797019, 4822504, 5059882 and 5 more]; CTPS2 [PMID 1296212, 3003500, 4762917, 4797019, 4822504, 5059882 and 6 more]; DLD [PMID 3174635, 7126172, 8898873, 9045657, 12372595, 12459178 and 4 more]; ECHS1 [PMID 7126172, 8188708, 8898873, 11580916, 12459178, 12594532 and 2 more]; ENPP1 [PMID 1121274, 1679347, 3194209, 6378901, 7126172, 8241273 and 3 more]; ENTPD1 [PMID 7126172, 7592562, 8898873, 11923312, 11994049, 12459178 and 3 more]; ENTPD3 [PMID 7126172, 7592562, 8898873, 11923312, 11994049, 12459178 and 3 more]; ENTPD8 [PMID 7126172, 7592562, 8898873, 11923312, 11994049, 12459178 and 3 more]; GCAT [PMID 2263504, 3536927, 7126172, 8898873, 10712613, 12459178 and 2 more]; GLUD2 [PMID 429360, 3368458, 11903050, 12054821, 12324473, 12459178 and 1 more]; GLYAT [PMID 657530, 3707752, 7126172, 8898873, 10079066, 10903396 and 3 more]; GOT2 [PMID 754189, 1973834, 3346220, 6930651, 7126172, 8898873 and 9 more]; HADH [PMID 7126172, 8898873, 12459178, 12594532, 20195903, 20490924]; HADHB [PMID 1550553, 7126172, 7649996, 7775433, 7923814, 8898873 and 14 more]; HMGCL [PMID 7126172, 8027038, 8440722, 8898873, 11129331, 12459178 and 2 more]; HMGCS2 [PMID 7126172, 7893153, 8898873, 12459178, 12594532]; MCAT [PMID 7126172, 8898873, 12459178, 12594532, 12882974]; MCCC1 [PMID 7059658, 7126172, 8898873, 12459178, 12594532].
NAGS catalyses a step that follows the step catalysed by MCCC2 [PMID 7059658, 7126172, 8898873, 12459178, 12594532]; MLYCD [PMID 7126172, 8898873, 10455107, 12123667, 12459178, 12594532 and 1 more]; OAT [PMID 9514741, 12459178]; PANK1 [PMID 1121274, 1679347, 3194209, 6378901, 7126172, 8241273 and 3 more]; PANK2 [PMID 1121274, 1679347, 3194209, 6378901, 7126172, 8241273 and 3 more]; PANK3 [PMID 1121274, 1679347, 3194209, 6378901, 7126172, 8241273 and 3 more]; PANK4 [PMID 1121274, 1679347, 3194209, 6378901, 7126172, 8241273 and 3 more]; PDHA1 [PMID 3174635, 7126172, 8898873, 9045657, 12372595, 12459178 and 4 more]; PDHA2 [PMID 3174635, 7126172, 8898873, 9045657, 12372595, 12459178 and 4 more]; PDHB [PMID 3174635, 7126172, 8898873, 9045657, 12372595, 12459178 and 4 more]; PDHX [PMID 3174635, 7126172, 8898873, 9045657, 12372595, 12459178 and 4 more]; SCD [PMID 7126172, 8076640, 8898873, 9620315, 12459178, 12594532]; SCD5 [PMID 7126172, 8076640, 8898873, 9620315, 12459178, 12594532]; SCP2 [PMID 7126172, 8898873, 10706581, 12459178, 12594532]; SDS [PMID 34392, 6151837, 7126172, 7696329, 8898873, 11322891 and 4 more]; SLC25A12 [PMID 10369257, 10642534, 11566871, 12459178, 12602510, 14598172 and 5 more]; SLC25A13 [PMID 10369257, 10642534, 11566871, 12459178, 12602510, 14598172 and 5 more]; SLC25A16 [PMID 7126172, 8898873, 12459178, 12594532, 14598172]; SLC25A18 [PMID 11897791, 12459178, 14598172, 15050968, 15592994, 34679360]; SLC25A22 [PMID 11897791, 12459178, 14598172, 15050968, 15592994, 34679360]; SPR [PMID 1735445, 1988962, 2355017, 6361812, 7126172, 7892212 and 3 more]; SUCLA2 [PMID 7126172, 8898873, 9765291, 12459178, 12594532, 13783048]; SUCLG1 [PMID 7126172, 8898873, 9765291, 12459178, 12594532, 13783048]; SUCLG2 [PMID 7126172, 8898873, 9765291, 12459178, 12594532, 13783048]; TAT [PMID 1973834, 6128088, 7126172, 7999802, 12459178].
NAGS catalyses a step that follows the step catalysed by TUBA8 [PMID 7126172, 8188708, 8898873, 11580916, 12459178, 12594532].
NAGS catalyses a step that precedes the step catalysed by ACAA2 [PMID 7126172, 7649996, 7775433, 7923814, 8898873, 9469587 and 13 more]; ACACB [PMID 7126172, 8898873, 10677481, 12459178, 12594532]; ACADM [PMID 2565344, 3035565, 7126172, 8898873, 9819701, 12459178 and 3 more]; ACADS [PMID 2565344, 3035565, 7126172, 8898873, 12459178, 12594532 and 2 more]; ACADVL [PMID 7126172, 8898873, 12459178, 12594532, 20195903, 20490924]; ACAT1 [PMID 676035, 3709573, 5725512, 7126172, 8898873, 12459178 and 3 more]; ACOT2 [PMID 7126172, 8898873, 9153233, 10092594, 10578051, 10817395 and 8 more]; ACOT7 [PMID 7126172, 8898873, 9153233, 10092594, 10578051, 10817395 and 8 more]; ACSL1 [PMID 7126172, 8898873, 9784915, 10479480, 10548543, 10675551 and 3 more]; ACSL3 [PMID 7126172, 8898873, 9784915, 10479480, 10675551, 11707336 and 2 more]; ACSL4 [PMID 7126172, 8898873, 9784915, 10479480, 10675551, 11707336 and 2 more]; ACSL5 [PMID 7126172, 8898873, 9784915, 10479480, 10675551, 11707336 and 2 more]; ACSM1 [PMID 3297476, 7126172, 8898873, 10434065, 11470804, 12459178 and 3 more]; ACSS1 [PMID 4326157, 7126172, 8898873, 11150295, 12459178, 12594532 and 3 more]; ADH1A [PMID 7126172, 8898873, 12459178, 12594532]; ADH1B [PMID 7126172, 8898873, 12459178, 12594532]; ADH1C [PMID 7126172, 8898873, 12459178, 12594532]; ADH4 [PMID 7126172, 8898873, 12459178, 12594532]; ADH5 [PMID 7126172, 8898873, 12459178, 12594532]; ADH6 [PMID 7126172, 8898873, 12459178, 12594532]; ADH7 [PMID 7126172, 8898873, 12459178, 12594532]; AGXT2 [PMID 9038835, 9783918, 12459178, 12594532, 15240345]; ALDH4A1 [PMID 454616, 2088925, 12459178, 12594532, 15663181]; ALDH6A1 [PMID 1527093, 6418146, 7126172, 8898873, 10947204, 12459178 and 2 more]; ASRGL1 [PMID 11984834, 12459178, 12594532].
NAGS catalyses a step that precedes the step catalysed by BCKDHA [PMID 1429740, 2188967, 2365818, 2914958, 3718468, 7126172 and 9 more]; BCKDHB [PMID 1429740, 2188967, 2365818, 2699399, 2914958, 3718468 and 11 more]; CPT2 [PMID 1528846, 1988962, 7126172, 7711730, 8898873, 11274214 and 3 more]; CRAT [PMID 3759988, 7126172, 8898873, 11257506, 12459178, 12594532]; CS [PMID 7126172, 8898873, 9933076, 12459178, 12594532, 16006620]; DBT [PMID 1429740, 2188967, 2365818, 2914958, 3718468, 7126172 and 9 more]; DLD [PMID 1429740, 1542694, 2188967, 2365818, 2914958, 3174635 and 20 more]; DLST [PMID 1542694, 2188967, 7126172, 8076640, 8898873, 9727038 and 7 more]; ECHS1 [PMID 7126172, 8898873, 12459178, 12594532, 20195903, 20490924]; ENPP1 [PMID 1121274, 1679347, 3194209, 6378901, 7126172, 8241273 and 3 more]; ENTPD1 [PMID 7126172, 7592562, 8898873, 12459178, 12594532]; ENTPD3 [PMID 7126172, 7592562, 8898873, 12459178, 12594532]; ENTPD8 [PMID 7126172, 7592562, 8898873, 12459178, 12594532]; ETNPPL [PMID 9038835, 9783918, 12459178, 12594532, 15240345]; GCAT [PMID 3536927, 7126172, 8898873, 10712613, 12459178, 12594532 and 1 more]; GLYAT [PMID 657530, 3707752, 7126172, 8898873, 10079066, 10903396 and 3 more]; GMPS [PMID 4073493, 7126172, 8898873, 12459178, 12594532]; GOT2 [PMID 754189, 7126172, 8898873, 15189131]; HADH [PMID 7126172, 8898873, 12459178, 12594532, 20195903, 20490924]; HADHB [PMID 1550553, 7126172, 7639525, 7649996, 7775433, 7923814 and 15 more]; HMGCS2 [PMID 7126172, 7893153, 8898873, 12459178, 12594532]; MCAT [PMID 7126172, 8898873, 12459178, 12594532, 12882974]; MCCC1 [PMID 7059658, 7126172, 8898873, 12459178, 12594532]; MCCC2 [PMID 7059658, 7126172, 8898873, 12459178, 12594532]; OGDH [PMID 1542694, 7126172, 8076640, 8898873, 12459178, 12594532 and 3 more].
NAGS catalyses a step that precedes the step catalysed by PANK1 [PMID 1121274, 1679347, 3194209, 6378901, 7126172, 8241273 and 3 more]; PANK2 [PMID 1121274, 1679347, 3194209, 6378901, 7126172, 8241273 and 3 more]; PANK3 [PMID 1121274, 1679347, 3194209, 6378901, 7126172, 8241273 and 3 more]; PANK4 [PMID 1121274, 1679347, 3194209, 6378901, 7126172, 8241273 and 3 more]; PDHA1 [PMID 3174635, 7126172, 8898873, 9045657, 12372595, 12459178 and 4 more]; PDHA2 [PMID 3174635, 7126172, 8898873, 9045657, 12372595, 12459178 and 4 more]; PDHB [PMID 3174635, 7126172, 8898873, 9045657, 12372595, 12459178 and 4 more]; PDHX [PMID 1542694, 3174635, 7126172, 8898873, 9045657, 12372595 and 5 more]; SCD [PMID 7126172, 8076640, 8898873, 9620315, 12459178, 12594532]; SCD5 [PMID 7126172, 8076640, 8898873, 9620315, 12459178, 12594532]; SCP2 [PMID 7126172, 8898873, 10706581, 12459178, 12594532]; SDS [PMID 34392, 6151837, 7126172, 7696329, 8898873, 11322891 and 4 more]; SLC25A16 [PMID 7126172, 8898873, 12459178, 12594532, 14598172]; SPR [PMID 1735445, 1988962, 2355017, 6361812, 7126172, 7892212 and 3 more]; SUCLA2 [PMID 7126172, 8898873, 9765291, 12459178, 12594532, 13783048]; SUCLG1 [PMID 7126172, 8898873, 9765291, 12459178, 12594532, 13783048]; SUCLG2 [PMID 7126172, 8898873, 9765291, 12459178, 12594532, 13783048].
NAGS controls consumption of L-alanine [PMID 12459178, 12594532]; L-asparagine [PMID 12459178, 12594532]; L-cystathionine [PMID 7126172]; L-cysteine [PMID 7126172, 8898873]; L-glutamate(1-) [PMID 7126172, 12459178, 15050968]; L-methionine [PMID 12459178, 12594532]; N-acetyl-L-alanine [PMID 12459178, 12594532]; N-acetyl-L-cysteine [PMID 7126172, 8898873]; N-acetyl-L-methionine [PMID 12459178, 12594532]; acetyl-CoA(4-) [PMID 7126172, 8898873, 12459178, 12594532, 15050968]; coenzyme A(4-) [PMID 7126172, 8898873, 12459178, 12594532].
NAGS controls production of L-alanine [PMID 12459178, 12594532]; L-asparagine [PMID 12459178, 12594532]; L-cystathionine [PMID 7126172]; L-cysteine [PMID 7126172, 8898873]; L-methionine [PMID 12459178, 12594532]; N-acetyl-L-alanine [PMID 12459178, 12594532]; N-acetyl-L-cysteine [PMID 7126172, 8898873]; N-acetyl-L-glutamate(2-) [PMID 7126172, 12459178]; N-acetyl-L-methionine [PMID 12459178, 12594532]; acetyl-CoA(4-) [PMID 7126172, 8898873, 12459178, 12594532]; coenzyme A(4-) [PMID 7126172, 8898873, 12459178, 12594532, 15050968].